Tbx2 (MGI:MGI:98494)
GO-CAM causal activity model. Organism: Mus musculus.

Annotated activities:
- Tbx2 has DNA binding [PMID 15843407]
- Tbx2 has DNA-binding transcription factor activity [PMID 15843407]
- Tbx2 acts causally upstream of or within mammary placode formation (results in formation of anatomical entity mammary gland) [PMID 16222716]
- Tbx2 acts causally upstream of or within cardiac muscle tissue development (results in development of atrioventricular canal) [PMID 15459098]
- Tbx2 acts causally upstream of or within roof of mouth development (results in development of palatal shelf mesenchyme) [PMID 19769959]
- Tbx2 acts causally upstream of or within developmental growth involved in morphogenesis (occurs in palatal shelf mesenchyme) [PMID 19769959]
- Tbx2 acts causally upstream of or within muscle cell fate determination (occurs in atrioventricular canal) [PMID 15459098]
- Tbx2 acts causally upstream of or within negative regulation of transcription by RNA polymerase II [PMID 12023302]
- Tbx2 acts causally upstream of or within cellular senescence [PMID 11748239]
- Tbx2 acts causally upstream of or within negative regulation of DNA-templated transcription [PMID 11748239]
- Tbx2 acts causally upstream of or within Notch signaling pathway [PMID 23117660]
- Tbx2 acts causally upstream of or within roof of mouth development (results in development of secondary palate) [PMID 19769959]
- Tbx2 acts causally upstream of or within heart morphogenesis [PMID 15459098]
- Tbx2 has protein binding; input Nkx2-5 [PMID 12023302]
Other statements:
- Tbx2 (located in nucleus (part of heart)) [PMID 15042700]
- Tbx2 (part of transcription regulator complex) [PMID 18285513]